MNXR100338: Glycolate oxidase

Reaction: glycolate (MNXM222) + O2 (MNXM735438) = glyoxylate (MNXM69) + H2O2 (MNXM732620)
Mass and charge balanced.
Compounds:
- glycolate (MNXM222; chebi:29805), C2H3O3, charge -1, SMILES O=C([O-])CO
- O2 (MNXM735438; chebi:15379), O2, charge 0, SMILES O=O
- glyoxylate (MNXM69; chebi:36655), C2HO3, charge -1, SMILES O=CC(=O)[O-]
- H2O2 (MNXM732620; chebi:16240), H2O2, charge 0, SMILES [H]OO[H]
EC numbers: 1.1.3.15 ((S)-2-hydroxy-acid oxidase)

The same reaction in each source database:
- BiGG GLYCTO1 (Glycolate oxidase): Glyoxylate + Hydrogen peroxide = Glycolate C2H3O3 + O2 O2
- BiGG GLYCTO1p ((S)-2-hydroxy-acid oxidase): Glyoxylate + Hydrogen peroxide = O2 O2 + Glycolate C2H3O3
- BiGG GOX_m (Glycolate oxidase, mitochondrial): Hydrogen peroxide + Glyoxylate = O2 O2 + Glycolate C2H3O3
- KEGG R00475 (glycolate:oxygen 2-oxidoreductase): Glycolate + Oxygen <=> Glyoxylate + Hydrogen peroxide
- MetaCyc RXN-969: glycolate + dioxygen => glyoxylate + hydrogen peroxide
- Rhea 25311: glycolate + O2 = glyoxylate + H2O2
- SABIO-RK 907: O2 + Glycolate = Glyoxylate + H2O2
- ModelSEED rxn00333 (Glycolate:oxygen 2-oxidoreductase; (S)-2-Hydroxy-acid:oxygen 2-oxidoreductase; (S)-2-hydroxy-acid oxidase; (S)-2-hydroxy-acid oxidase, putative / glycolate oxidase, putative / short chain alpha-hydroxy acid oxidase, putative; Glycolateoxidase; R00475): O2 + Glycolate = H2O2 + Glyoxalate
- ModelSEED rxn25769 (RXN-969.d; (S)-2-Hydroxy-acid:oxygen 2-oxidoreductase; (S)-2-hydroxy-acid oxidase; (S)-2-hydroxy-acid oxidase, putative / glycolate oxidase, putative / short chain alpha-hydroxy acid oxidase, putative; Glycolate:oxygen 2-oxidoreductase; Glycolateoxidase): O2 + Glycolate = H2O2 + Glyoxalate
- ModelSEED rxn31214 ((S)-2-hydroxy-acid oxidase, peroxisomal, putative / glycolate oxidase, putative / short chain alpha-hydroxy acid oxidase, putative; (S)-2-Hydroxy-acid:oxygen 2-oxidoreductase; (S)-2-hydroxy-acid oxidase; (S)-2-hydroxy-acid oxidase, putative / glycolate oxidase, putative / short chain alpha-hydroxy acid oxidase, putative; Glycolate:oxygen 2-oxidoreductase; Glycolateoxidase; R_R00475_x): O2 + Glycolate = H2O2 + Glyoxalate
- ModelSEED rxn32255 (Glycolate:oxygen 2-oxidoreductase; (S)-2-Hydroxy-acid:oxygen 2-oxidoreductase; (S)-2-hydroxy-acid oxidase; (S)-2-hydroxy-acid oxidase, putative / glycolate oxidase, putative / short chain alpha-hydroxy acid oxidase, putative; Glycolateoxidase; rxn1403_m): O2 + Glycolate = H2O2 + Glyoxalate
- ModelSEED rxn34231 ((S)-2-hydroxy-acid oxidase; (S)-2-Hydroxy-acid:oxygen 2-oxidoreductase; (S)-2-hydroxy-acid oxidase, putative / glycolate oxidase, putative / short chain alpha-hydroxy acid oxidase, putative; Glycolate:oxygen 2-oxidoreductase; Glycolateoxidase; R_HDAO10g): O2 + Glycolate = H2O2 + Glyoxalate
- VMH GLYCTO1: O2 + glycolate => Hydrogen peroxide + glyoxylate
- VMH GLYCTO1p: O2 + glycolate => Hydrogen peroxide + glyoxylate
- VMH HMR_7703: O2 + glycolate => Hydrogen peroxide + glyoxylate
